Organism: Proteus mirabilis

Sub-pathway: 5,6,7,8-tetrahydrofolate from 7,8-dihydrofolate
Step 1 of 1: Dihydrofolate reductase type 6, gene dhfrVI, UniProt P95524, EC 1.5.1.3
  (6S)-5,6,7,8-tetrahydrofolate + NADP(+) = 7,8-dihydrofolate + NADPH + H(+) [RHEA:15009]

Pathway: tetrahydrofolate biosynthesis (cofactor biosynthesis) in Proteus mirabilis.
